MRPS22: innate immunity interactions
Curated in InnateDB. Organism: Homo sapiens.

RNF2 (RING1B) physically associates with MRPS22 (physical association). coimmunoprecipitation, epithelial cell, prostate gland, PMID 24457600